Carnitine metabolism in Escherichia coli O45:K1 (strain S88 / ExPEC)

Class: Amine and polyamine metabolism

Member: Crotonobetainyl-CoA reductase, gene caiA (ECS88_0042), UniProt B7MAG2, EC 1.3.8.13
  4-(trimethylamino)butanoyl-CoA + oxidized [electron-transfer flavoprotein] + H(+) = crotonobetainyl-CoA + reduced [electron-transfer flavoprotein] [RHEA:51584]
  Cofactors: FAD
  Location: Cytoplasm
  Function: Catalyzes the reduction of crotonobetainyl-CoA to gamma-butyrobetainyl-CoA.
  Evidence for the pathway: by sequence model
Member: L-carnitine CoA-transferase, gene caiB (ECS88_0041), UniProt B7MAG1, EC 2.8.3.21
  crotonobetainyl-CoA + (R)-carnitine = crotonobetaine + (R)-carnitinyl-CoA [RHEA:28526]
  4-(trimethylamino)butanoyl-CoA + (R)-carnitine = (R)-carnitinyl-CoA + 4-(trimethylamino)butanoate [RHEA:28418]
  Location: Cytoplasm
  Evidence for the pathway: by sequence model
Member: Crotonobetaine/carnitine--CoA ligase, gene caiC (ECS88_0040), UniProt B7MAG0, EC 6.2.1.48
  4-(trimethylamino)butanoate + ATP + CoA = 4-(trimethylamino)butanoyl-CoA + AMP + diphosphate [RHEA:55960]
  crotonobetaine + ATP + CoA = crotonobetainyl-CoA + AMP + diphosphate [RHEA:30079]
  (R)-carnitine + ATP + CoA = (R)-carnitinyl-CoA + AMP + diphosphate [RHEA:28514]
  Function: Catalyzes the transfer of CoA to carnitine, generating the initial carnitinyl-CoA needed for the CaiB reaction cycle. Also has activity toward crotonobetaine and gamma-butyrobetaine.
  Evidence for the pathway: by sequence model
Member: Carnitine operon protein CaiE, gene caiE (ECS88_0038), UniProt B7MAF8
  Function: Overproduction of CaiE stimulates the activity of CaiB and CaiD.
  Evidence for the pathway: by sequence model
Member: L-carnitine/gamma-butyrobetaine antiporter, gene caiT (ECS88_0043), UniProt B7MAG3
  4-(trimethylamino)butanoate(in) + (R)-carnitine(out) = 4-(trimethylamino)butanoate(out) + (R)-carnitine(in) [RHEA:29427]
  Location: Cell inner membrane; Multi-pass membrane protein
  Function: Catalyzes the exchange of L-carnitine for gamma-butyrobetaine.
  Evidence for the pathway: by sequence model
Member: Protein FixA, gene fixA (ECS88_0044), UniProt B7MAG4
  Function: Required for anaerobic carnitine reduction. May bring reductant to CaiA.
  Evidence for the pathway: by sequence model
Member: Protein FixB, gene fixB (ECS88_0045), UniProt B7MAG5
  Function: Required for anaerobic carnitine reduction. May bring reductant to CaiA.
  Evidence for the pathway: by sequence model
